3R-9Z-3-hydroxy-octadec-9-enoyl-ACPs (cpd36259) in ModelSEED biochemistry

formula C29H50N2O9PRS, charge -2; SMILES *[NH2+][C@@H](COP(=O)([O-])OCC(C)(C)[C@@H](O)C(=O)NCCC(=O)NCCSC(=O)C[C@H](O)CCCCC/C=C\CCCCCCCC)C(*)=O

Synonyms: a (3R,9Z)-3-hydroxy-octadec-9-enoyl-[acp]

MetaCyc 3R-9Z-3-hydroxy-octadec-9-enoyl-ACPs

Consumed in:
- NADP + 3R-9Z-3-hydroxy-octadec-9-enoyl-ACPs <=> NADPH + 9Z-3-oxo-octadec-9-enoyl-ACPs (rxn44324)
- 3R-9Z-3-hydroxy-octadec-9-enoyl-ACPs <=> H2O + 2E-9Z-octadeca-2-9-dienoyl-ACPs (rxn46825)